(1S,4R)-Iso-dihydrocarvone (cpd08255) in ModelSEED biochemistry

formula C10H16O, charge 0, mass 152.0; SMILES C=C(C)[C@@H]1CC[C@H](C)C(=O)C1; InChIKey AZOCECCLWFDTAP-DTWKUNHWSA-N

Synonyms: (+)-isodihydrocarvone; (1S,4R)-isodihydrocarvone; (1S,4R)-menth-8-en-2-one; (1S,4R)-p-menth-8-en-2-one; (2S,5R)-2-methyl-5-(prop-1-en-2-yl)cyclohexanone; (2S,5R)-2-methyl-5-isopropenylcyclohexanone; (2S,5R)-5-isopropenyl-2-methylcyclohexanone; (Z)-dihydrocarvone

KEGG C11401; MetaCyc CPD-10040; ChEBI 166

Formed in:
- (1R,4R)-Dihydrocarvone <=> (1S,4R)-Iso-dihydrocarvone (rxn04246)
- (1S,2S,4R)-Iso-dihydrocarveol => 2 H+ + (1S,4R)-Iso-dihydrocarvone (rxn04248, EC 1.1.1.296)
- (1S,2R,4R)-Neoiso-dihydrocarveol => 2 H+ + (1S,4R)-Iso-dihydrocarvone (rxn04250, EC 1.1.1.296)
- NAD + (1S,2S,4R)-Iso-dihydrocarveol <=> NADH + H+ + (1S,4R)-Iso-dihydrocarvone (rxn39698)
- NAD + (1S,2R,4R)-Neoiso-dihydrocarveol <=> NADH + H+ + (1S,4R)-Iso-dihydrocarvone (rxn39700)
Consumed in:
- (1S,4R)-Iso-dihydrocarvone => (3S,6R)-6-Isopropenyl-3-methyl-2-oxo-oxepanone (rxn04254, EC 1.14.13.105)
- NADPH + O2 + H+ + (1S,4R)-Iso-dihydrocarvone => H2O + NADP + (3S,6R)-6-Isopropenyl-3-methyl-2-oxo-oxepanone (rxn39704)
- NADPH + O2 + H+ + (1S,4R)-Iso-dihydrocarvone => H2O + NADP + (3S,6S)-6-Isopropenyl-3-methyl-2-oxo-oxepanone (rxn53366)